TLE2
Organism: Homo sapiens

Complexes listed under this subunit:
1. TLE2 homodimer complex: TLE2 [CORUM; PMID 9874198]